Methionine adenosyltransferase alpha2 beta-v1
Homo sapiens, CORUM

MAT2Bv1 (9NZL9-1) is a splice variant of MAT2B.

Synonyms: MAT2A-MAT2Bv1 complex
Functions: methionine adenosyltransferase activity; S-adenosylmethionine biosynthetic process; methionine adenosyltransferase complex
Cell line: in vitro
Purification: x-ray crystallography
Reference: PMID 25075345

Subunits (2):
- MAT2A (methionine adenosyltransferase 2A): S-adenosylmethionine synthase isoform type-2; 4 copies
- MAT2B (methionine adenosyltransferase 2 non-catalytic beta subunit): Methionine adenosyltransferase 2 subunit beta; 2 copies
